Swimming behavior enabled by nrcama Drer
Organism: Danio rerio
Type: Gene Ontology causal activity model

Activities:
1. activity of nrcama [mutant phenotype: PMID 35108495]
   is causally upstream of or within swimming behavior [mutant phenotype: PMID 35108495]

Gene products: nrcama